Reaction: diphosphate (MNXM11) + O-[S-(L-seryl)pantetheine-4'-phosphoryl]-L-serine residue (MNXM148018) + AMP (MNXM728294) = a holo-[EntF L-seryl-carrier protein] (MNXM147418) + ATP (MNXM3) + L-serine (MNXM737787)
Mass and charge balanced.
Compounds:
- diphosphate (MNXM11; chebi:33019), HO7P2, charge -3, SMILES [H]OP(=O)([O-])OP(=O)([O-])[O-]
- O-[S-(L-seryl)pantetheine-4'-phosphoryl]-L-serine residue (MNXM148018; chebi:144955), C17H31N4O10PS*2, charge 0, SMILES [*]N[C@@H](COP(=O)([O-])OCC(C)(C)[C@@H](O)C(=O)NCCC(=O)NCCSC(=O)[C@@H]([NH3+])CO)C([*])=O
- AMP (MNXM728294; chebi:456215), C10H12N5O7P, charge -2, SMILES NC1=NC=NC2=C1N=CN2[C@@H]1O[C@H](COP(=O)([O-])[O-])[C@@H](O)[C@H]1O
- a holo-[EntF L-seryl-carrier protein] (MNXM147418; metacycM:Holo-EntF), C14H25N3O8PS*2, charge -1, SMILES [*]N[C@@H](COP(=O)([O-])OCC(C)(C)[C@@H](O)C(=O)NCCC(=O)NCCS)C([*])=O
- ATP (MNXM3; chebi:30616), C10H12N5O13P3, charge -4, SMILES NC1=NC=NC2=C1N=CN2[C@@H]1O[C@H](COP(=O)([O-])OP(=O)([O-])OP(=O)([O-])[O-])[C@@H](O)[C@H]1O
- L-serine (MNXM737787; chebi:33384), C3H7NO3, charge 0, SMILES [NH3+][C@@H](CO)C(=O)[O-]

The same reaction in each source database:
- MetaCyc: L-serine + a holo-[EntF L-seryl-carrier protein] + ATP => a seryl-[EntF L-seryl-carrier protein] + AMP + diphosphate

Names: L-serine--[L-seryl-carrier protein] ligase
EC numbers: 6.2.1.72 (L-serine--[L-seryl-carrier protein] ligase)
Source identifiers: MetaCyc RXN-19474
MetaNetX MNXR164346
